Source: MiMeDB, the Microbial Metabolites Database

Reactions (main precursor => main product)
trans-Dodec-2-enoic acid => Dodecanoic acid; source PathBank
Malonic acid => 3-Oxotetradecanoic acid; source PathBank
3-Oxotetradecanoic acid => (R)-3-Hydroxy-tetradecanoic acid; source PathBank
(R)-3-Hydroxy-tetradecanoic acid => trans-Tetra-dec-2-enoic acid; source PathBank
trans-Tetra-dec-2-enoic acid => Myristic acid; source PathBank
Malonic acid => 3-Oxohexadecanoic acid; source PathBank
3-Oxohexadecanoic acid => (R)-3-Hydroxy-hexadecanoic acid; source PathBank
(R)-3-Hydroxy-hexadecanoic acid => Trans-Hexa-dec-2-enoic acid; source PathBank
Trans-Hexa-dec-2-enoic acid => Palmitic acid; source PathBank
Hexanoyl-CoA => (2E)-hexenoyl-CoA; source PathBank
Butyryl-CoA => Crotonoyl-CoA; source PathBank
Glutaryl-CoA => Crotonoyl-CoA; source PathBank
Tetradecanoyl-CoA => (2E)-Tetradecenoyl-CoA; source PathBank
Succinic acid => Fumaric acid; source PathBank
Glycine => 5-Aminolevulinic acid; source PathBank
Bilirubin => Uridine 5'-diphosphate; source PathBank
(2E)-Tetradecenoyl-CoA => Tetradecanoyl-CoA; source PathBank
Homocysteine => L-Methionine; source PathBank
L-Serine => Glycine; source PathBank
Uridine 5'-monophosphate => Uridine 5'-diphosphate; source PathBank
Uridine 5'-diphosphate => Uridine triphosphate; source PathBank
L-Glutamine => L-Glutamic acid; source PathBank
Uridine 5'-diphosphate => dUDP; source PathBank
Cytidine triphosphate => dCTP; source PathBank
Uridine triphosphate => Deoxyuridine triphosphate; source PathBank
dCTP => Deoxyuridine triphosphate; source PathBank
4,5-Dihydroorotic acid => Orotic acid; source PathBank
4-Hydroxybenzoic acid => 3-Hexaprenyl-4-hydroxybenzoic acid; source PathBank
S-Adenosylmethionine => S-Adenosylhomocysteine; source PathBank
2-hexaprenyl-6-methoxyphenol => 2-Hexaprenyl-6-methoxy-1,4-benzoquinone; source PathBank
2-hexaprenyl-6-methoxy-3-methyl-1,4-benzoquinone => 2-Hexaprenyl-3-methyl-5-hydroxy-6-methoxy-1,4-benzoquinone; source PathBank
Pyruvic acid => (S)-2-Acetolactate; source PathBank
L-Glutamic acid => Oxoglutaric acid; source PathBank
3-Methyl-2-oxovaleric acid => 2-Isopropylmalic acid; source PathBank
2-Isopropylmalic acid => Isopropylmaleate; source PathBank
Isopropylmaleate => 3-Isopropylmalate; source PathBank
3-Isopropylmalate => 2-Isopropyl-3-oxosuccinate; source PathBank
L-Glutamic acid => L-Isoleucine; source PathBank
Glycine => N1-(5-phospho-β-D-ribosyl)glycinamide; source PathBank
2-(Formamido)-N1-(5-phospho-D-ribosyl)acetamidine => 5-Aminoimidazole ribonucleotide; source PathBank
Hydrogen carbonate => N5-Carboxyaminoimidazole ribonucleotide; source PathBank
N5-Carboxyaminoimidazole ribonucleotide => 5-Amino-1-(5-phospho-D-ribosyl)imidazole-4-carboxylate; source PathBank
L-Aspartic acid => SAICAR; source PathBank
SAICAR => Fumaric acid; source PathBank
FAICAR => Inosinic acid; source PathBank
L-Aspartic acid => Guanosine diphosphate; source PathBank
Guanosine diphosphate => Guanosine triphosphate; source PathBank
Guanosine diphosphate => Water
Glyceric acid 1,3-biphosphate => alpha-D-Glucose 1,6-bisphosphate; enzyme: Phosphoribomutase; found in 1 microbe; source PathBank
Glycogen => Amylose; source PathBank
Sucrose-6-phosphate => D-Fructose; enzyme: Invertase; found in 1 microbe; source PathBank
Lanosterin => 24,25-dihydrolanosterol; source PathBank
Sulfate => Adenosine phosphosulfate; enzyme: Eukaryotic peptide chain release factor GTP-binding subunit; found in 1 microbe; source PathBank
Phosphoadenosine phosphosulfate => Adenosine phosphosulfate; source PathBank
L-Cysteine => Hydrogen sulfide; enzyme: Uncharacterized trans-sulfuration enzyme YHR112C; found in 1 microbe; source PathBank
Thiosulfate => Sulfate; enzyme: cytochrome c isoform 1; found in 1 microbe; source PathBank
Farnesyl pyrophosphate => 2-trans,6-trans,10-trans-Geranylgeranyl diphosphate; source PathBank
O-Phospho-4-hydroxy-L-threonine => 2-Amino-3-oxo-4-phosphonooxybutyrate; source PathBank
1-Deoxy-D-xylulose 5-phosphate => Pyridoxine 5'-phosphate; source PathBank
Pyridoxine => Pyridoxine 5'-phosphate; source PathBank
Pyridoxine 5'-phosphate => Hydrogen peroxide; source PathBank
Pyridoxal => Pyridoxal 5'-phosphate; source PathBank
Pyridoxamine 5'-phosphate => Hydrogen peroxide; source PathBank
Pyridoxamine => Pyridoxamine 5'-phosphate; source PathBank
D-Glyceraldehyde 3-phosphate => 1-Deoxy-D-xylulose 5-phosphate
Inositol 1,3,4,5,6-pentakisphosphate => Myo-inositol hexakisphosphate; source PathBank
Myo-inositol hexakisphosphate => Inositol 1,3,4,5,6-pentakisphosphate; source PathBank
1D-Myo-inositol 1,4,5,6-tetrakisphosphate => Inositol 1,3,4,5,6-pentakisphosphate; source PathBank
Inositol 1,3,4-trisphosphate => 1D-Myo-inositol 1,3,4,6-tetrakisphosphate
Inositol 1,3,4-trisphosphate => 1D-Myo-Inositol 1,3,4,5-tetrakisphosphate; source PathBank
Inositol 1,4,5-trisphosphate => 1D-Myo-inositol 1,4,5,6-tetrakisphosphate; source PathBank
1D-myo-inositol 1,4-bisphosphate => D-Myo-inositol 4-phosphate; source PathBank
1D-Myo-inositol 3,4-bisphosphate => 1D-myo-inositol 3-phosphate; source PathBank

Reaction type: not classified